Regulon: Mll0059 regulon
Species: Mesorhizobium loti MAFF303099
Database: RegPrecise 3
Regulator family: GntR/MocR
Regulator locus tag: mll0059
Regulog: Mll0059 - Rhizobiales
Regulator type: Transcription factor
Size: 2 genes in 2 operons
Method: comparative genomics reconstruction; positions are relative to the first gene's start codon

Regulated operons:
- Mll0059. Site: AATTGTCA-(3)-TGACAAAT at -10 (score 9.2). Genes: Mll0059 (mll0059): Transcriptional regulator, GntR family domain / Aspartate aminotransferase (EC 2.6.1.1).
- PF06568. Site: ATTTGTCA-(3)-TGACAATT at -102 (score 9.2). Genes: PF06568 (msr0060): Domain of unknown function (DUF1127).
